MNXR201004: reaction in the MetaNetX namespace

Reaction: a 3-O-{beta-D-galactosyl-(1->3)-[N-acetyl-beta-D-glucosaminyl-(1->6)]-N-acetyl-alpha-D-galactosaminyl}-L-threonyl-[protein] (MNXM1090887) + 3'-phosphoadenylyl sulfate (MNXM1104555) = adenosine 3',5'-bisphosphate (MNXM1103458) + 3-O-{beta-D-galactosyl-(1->3)-[6-O-sulfo-N-acetyl-beta-D-glucosaminyl-(1->6)]-N-acetyl-alpha-D-galactosaminyl}-L-threonyl-[protein] (MNXM1563250)
Not balanced or not checked.
Compounds:
- a 3-O-{beta-D-galactosyl-(1->3)-[N-acetyl-beta-D-glucosaminyl-(1->6)]-N-acetyl-alpha-D-galactosaminyl}-L-threonyl-[protein] (MNXM1090887; rheaG:14420)
- 3'-phosphoadenylyl sulfate (MNXM1104555; chebi:58339), C10H11N5O13P2S, charge -4, SMILES NC1=NC=NC2=C1N=CN2[C@@H]1O[C@H](COP(=O)([O-])OS(=O)(=O)[O-])[C@@H](OP(=O)([O-])[O-])[C@H]1O
- adenosine 3',5'-bisphosphate (MNXM1103458; chebi:58343), C10H11N5O10P2, charge -4, SMILES NC1=NC=NC2=C1N=CN2[C@@H]1O[C@H](COP(=O)([O-])[O-])[C@@H](OP(=O)([O-])[O-])[C@H]1O
- 3-O-{beta-D-galactosyl-(1->3)-[6-O-sulfo-N-acetyl-beta-D-glucosaminyl-(1->6)]-N-acetyl-alpha-D-galactosaminyl}-L-threonyl-[protein] (MNXM1563250; rheaG:17370)

The same reaction in each source database:
- Rhea 67864: a 3-O-{beta-D-galactosyl-(1->3)-[N-acetyl-beta-D-glucosaminyl-(1->6)]-N-acetyl-alpha-D-galactosaminyl}-L-threonyl-[protein] + 3'-phosphoadenylyl sulfate = 3-O-{beta-D-galactosyl-(1->3)-[6-O-sulfo-N-acetyl-beta-D-glucosaminyl-(1->6)]-N-acetyl-alpha-D-galactosaminyl}-L-threonyl-[protein] + adenosine 3',5'-bisphosphate + H(+)
